Text mining of the figure suggests these Homo sapiens genes: TNF, TNFSF12, TNFSF10, APP, FASLG, TNFRSF1A, NGF, RIPK1, CRADD, CASP2, TRADD, FADD, DAXX, TRAF2, CASP10, MAP2K4, MAP2K7, CFLAR, IKBKB, CHUK, BIRC2, BIRC3, IKBKG, NFKBIB, BID, ERN1, DIABLO, APAF1, HTRA2, BCL2, ARHGDIB, DFFA, GAS2, CYCS, BAD, BAX, DFFB, FOSB, FOS, JUN

Caption: Differential gene expression in apoptosis and death receptor signaling pathway in ‘ECACC vs. ATCC’ cells. Differential expression patterns for pairwise comparison of ‘ECACC vs. ATCC cells’ matching culture conditions and infection status. Differential expression values of 2-fold occurring in, at least one, of the pairwise comparisons are indicated in dark red and dark blue. Since pathway analysis is based on orchestrated changes, even if small, more modest expression changes (between 1.5-fold and 2-fold) are also showing in light red (up-regulation) and light blue (down-regulation), although these modest changes were not used as a differential expression cut-off for running pathway analysis. Dashed genes indicated genes for which no probes were found in the array. Map downloaded from Pathway Central (SABiosciences, now part of Qiagen) and manually curated and adapted. Absolute gene expression values and gene expression fold-change for each gene are given in . For a matter of simplicity, only gene symbols are shown: the official full name of each gene was omitted and can be found in .
Paper: Cell Bank Origin of MDCK Parental Cells Shapes Adaptation to Serum-Free Suspension Culture and Canine Adenoviral Vector Production. Ana Filipa Rodrigues, et al. Int J Mol Sci. 2020 Sep;21(17):6111. PMC7504089, F7
Pathway figure: Differential gene expression in apoptosis and death receptor signaling pathway in ‘ECACC vs
